Pathway figure: Cardiac contraction, relaxation and rate by the endothelial nitric oxide synthase (eNOS): lessons from genetically modified mice
Paper: Modulation of cardiac contraction, relaxation and rate by the endothelial nitric oxide synthase (eNOS): lessons from genetically modified mice. P B Massion, et al. J Physiol. 2003 Jan 1;546(Pt 1):63-75. PMC2342468, F1
Text mining of the figure suggests these Homo sapiens genes: PLN, RYR2, TNC

Caption: All NOS isoforms (eNOS, nNOS, iNOS and mtNOS) within specific subcellular compartments of the cardiomyocyte (e.g. sarcolemmal caveolae, SR-T-tubule junction, sarcoplasmic reticulum, mitochondria) are represented, as well as associated regulatory proteins. The net effect of eNOS-derived NO on contractility depends on the specific stimulus (e.g. agonists on β3-adrenoceptor and muscarinic M2 receptor, or stretch), the subcellular compartment (cytosolic or subsarcolemmal) involved and the subsequent amount of NO produced as well as the oxidative status of the cell. On one hand, NO exerts anti-adrenergic inotropic effects after β3-adrenoceptor-dependent activation of eNOS and through cytosolic (and mostly cGMP-dependent) modulation of the main targets of the classical β-adrenergic cAMP-protein kinase A (PKA) pathway, i.e. (1) the voltage-operated L-type Ca2+ channel (VOC); (2) the ryanodine receptor Ca2+-release channel type 2 (RyR2); (3) phospholamban (PLN; involved in regulation of sarcoendoplasmic reticulum Ca2+-ATPase (SERCA)); (4) the troponin I (TnI) limiting the sensitivity of troponin C (TnC) to Ca2+. On the other hand, eNOS-derived NO may exert positive inotropic effects, e.g. (1) after sarcolemmal stretch, through subsarcolemmal activation of protein kinase B (PKB), eNOS and probably direct nitrosylation of RyR2 by NO; (2) direct nitrosylation of VOC; (3) direct activation of adenylate cyclase (AC); (4) increase of cAMP after phosphodiesterase 3 (PDE3) inhibition; (5) activation of RyR2 through protein kinase G (PKG)-dependent ADP ribosyl cyclase phosphorylation. αs and αi, G protein subtypes; β1, β2 and β3, adrenoreceptor subtypes; cav3, caveolin 3; CaM, calmodulin; ONOO−, peroxynitrite; I to IV, mitochondrial respiratory complexes; full arrows with + symbol designate stimulation; dashed arrows with - symbol designate inhibition.
